Pathway figure: Stingless Bee Propolis: New Insights for Anticancer Drugs
Paper: Stingless Bee Propolis: New Insights for Anticancer Drugs. Jaqueline Ferreira Campos, et al. Oxid Med Cell Longev. 2021;2021:2169017. PMC8483912, F3
Automatic matches of the figure's words to Homo sapiens gene names (unchecked): IGF1, HGF, BAD, EGF, PTEN, MTOR, CDK1, CDK2, CCND1, CDKN1A, CDKN1B, TP53

Caption: Modulation of the P13K/AKT signaling pathway and cell cycle arrest promoted by propolis extracts from stingless bees.
